2,2',3',4,4',5-hexachlorobiphenyl (part 1 of 17)
Mus musculus, Comparative Toxicogenomics Database, MeSH C029790

2,2',3',4,4',5-hexachlorobiphenyl results in increased expression of protein:
- Bcl2l1, Cidec, Plin1, Pparg, Xiap (PMID 29704545)

Interactions in context:
- [2,4,4'-trichlorobiphenyl co-treated with 2,5,2',5'-tetrachlorobiphenyl co-treated with 2,4,5,2',5'-pentachlorobiphenyl co-treated with 2,2',3',4,4',5-hexachlorobiphenyl co-treated with 2,4,5,2',4',5'-hexachlorobiphenyl co-treated with PCB 180] results in increased expression of ABCA13 mRNA (PMID 25510870)
- [2,4,4'-trichlorobiphenyl co-treated with 2,5,2',5'-tetrachlorobiphenyl co-treated with 2,4,5,2',5'-pentachlorobiphenyl co-treated with 2,2',3',4,4',5-hexachlorobiphenyl co-treated with 2,4,5,2',4',5'-hexachlorobiphenyl co-treated with PCB 180] results in decreased expression of ABCA8A mRNA (PMID 25510870)
- [2,4,4'-trichlorobiphenyl co-treated with 2,5,2',5'-tetrachlorobiphenyl co-treated with 2,4,5,2',5'-pentachlorobiphenyl co-treated with 2,2',3',4,4',5-hexachlorobiphenyl co-treated with 2,4,5,2',4',5'-hexachlorobiphenyl co-treated with PCB 180] results in increased expression of ABCB1A mRNA (PMID 25510870)
- [2,4,4'-trichlorobiphenyl co-treated with 2,5,2',5'-tetrachlorobiphenyl co-treated with 2,4,5,2',5'-pentachlorobiphenyl co-treated with 2,2',3',4,4',5-hexachlorobiphenyl co-treated with 2,4,5,2',4',5'-hexachlorobiphenyl co-treated with PCB 180] results in decreased expression of ABCC2 mRNA (PMID 25510870)
- [2,4,4'-trichlorobiphenyl co-treated with 2,5,2',5'-tetrachlorobiphenyl co-treated with 2,4,5,2',5'-pentachlorobiphenyl co-treated with 2,2',3',4,4',5-hexachlorobiphenyl co-treated with 2,4,5,2',4',5'-hexachlorobiphenyl co-treated with PCB 180] results in decreased expression of ABCG5 mRNA (PMID 25510870)
- [2,4,4'-trichlorobiphenyl co-treated with 2,5,2',5'-tetrachlorobiphenyl co-treated with 2,4,5,2',5'-pentachlorobiphenyl co-treated with 2,2',3',4,4',5-hexachlorobiphenyl co-treated with 2,4,5,2',4',5'-hexachlorobiphenyl co-treated with PCB 180] results in decreased expression of ABHD1 mRNA (PMID 25510870)
- [2,4,4'-trichlorobiphenyl co-treated with 2,5,2',5'-tetrachlorobiphenyl co-treated with 2,4,5,2',5'-pentachlorobiphenyl co-treated with 2,2',3',4,4',5-hexachlorobiphenyl co-treated with 2,4,5,2',4',5'-hexachlorobiphenyl co-treated with PCB 180] results in decreased expression of ABLIM1 mRNA (PMID 25510870)
- [2,4,4'-trichlorobiphenyl co-treated with 2,5,2',5'-tetrachlorobiphenyl co-treated with 2,4,5,2',5'-pentachlorobiphenyl co-treated with 2,2',3',4,4',5-hexachlorobiphenyl co-treated with 2,4,5,2',4',5'-hexachlorobiphenyl co-treated with PCB 180] results in decreased expression of ABR mRNA (PMID 25510870)
- [2,4,4'-trichlorobiphenyl co-treated with 2,5,2',5'-tetrachlorobiphenyl co-treated with 2,4,5,2',5'-pentachlorobiphenyl co-treated with 2,2',3',4,4',5-hexachlorobiphenyl co-treated with 2,4,5,2',4',5'-hexachlorobiphenyl co-treated with PCB 180] results in decreased expression of ACACB mRNA (PMID 25510870)
- [2,4,4'-trichlorobiphenyl co-treated with 2,5,2',5'-tetrachlorobiphenyl co-treated with 2,4,5,2',5'-pentachlorobiphenyl co-treated with 2,2',3',4,4',5-hexachlorobiphenyl co-treated with 2,4,5,2',4',5'-hexachlorobiphenyl co-treated with PCB 180] results in decreased expression of ACER1 mRNA (PMID 25510870)
- [2,4,4'-trichlorobiphenyl co-treated with 2,5,2',5'-tetrachlorobiphenyl co-treated with 2,4,5,2',5'-pentachlorobiphenyl co-treated with 2,2',3',4,4',5-hexachlorobiphenyl co-treated with 2,4,5,2',4',5'-hexachlorobiphenyl co-treated with PCB 180] results in decreased expression of ACOT4 mRNA (PMID 25510870)
- [2,4,4'-trichlorobiphenyl co-treated with 2,5,2',5'-tetrachlorobiphenyl co-treated with 2,4,5,2',5'-pentachlorobiphenyl co-treated with 2,2',3',4,4',5-hexachlorobiphenyl co-treated with 2,4,5,2',4',5'-hexachlorobiphenyl co-treated with PCB 180] results in decreased expression of ACOX3 mRNA (PMID 25510870)
- [2,4,4'-trichlorobiphenyl co-treated with 2,5,2',5'-tetrachlorobiphenyl co-treated with 2,4,5,2',5'-pentachlorobiphenyl co-treated with 2,2',3',4,4',5-hexachlorobiphenyl co-treated with 2,4,5,2',4',5'-hexachlorobiphenyl co-treated with PCB 180] results in decreased expression of ACP7 mRNA (PMID 25510870)
- [2,4,4'-trichlorobiphenyl co-treated with 2,5,2',5'-tetrachlorobiphenyl co-treated with 2,4,5,2',5'-pentachlorobiphenyl co-treated with 2,2',3',4,4',5-hexachlorobiphenyl co-treated with 2,4,5,2',4',5'-hexachlorobiphenyl co-treated with PCB 180] results in increased expression of ACRBP mRNA (PMID 25510870)
- [2,4,4'-trichlorobiphenyl co-treated with 2,5,2',5'-tetrachlorobiphenyl co-treated with 2,4,5,2',5'-pentachlorobiphenyl co-treated with 2,2',3',4,4',5-hexachlorobiphenyl co-treated with 2,4,5,2',4',5'-hexachlorobiphenyl co-treated with PCB 180] results in decreased expression of ACSL6 mRNA (PMID 25510870)
- [2,4,4'-trichlorobiphenyl co-treated with 2,5,2',5'-tetrachlorobiphenyl co-treated with 2,4,5,2',5'-pentachlorobiphenyl co-treated with 2,2',3',4,4',5-hexachlorobiphenyl co-treated with 2,4,5,2',4',5'-hexachlorobiphenyl co-treated with PCB 180] results in decreased expression of ACSS3 mRNA (PMID 25510870)
- [2,4,4'-trichlorobiphenyl co-treated with 2,5,2',5'-tetrachlorobiphenyl co-treated with 2,4,5,2',5'-pentachlorobiphenyl co-treated with 2,2',3',4,4',5-hexachlorobiphenyl co-treated with 2,4,5,2',4',5'-hexachlorobiphenyl co-treated with PCB 180] results in increased expression of ACTBL2 mRNA (PMID 25510870)
- [2,4,4'-trichlorobiphenyl co-treated with 2,5,2',5'-tetrachlorobiphenyl co-treated with 2,4,5,2',5'-pentachlorobiphenyl co-treated with 2,2',3',4,4',5-hexachlorobiphenyl co-treated with 2,4,5,2',4',5'-hexachlorobiphenyl co-treated with PCB 180] results in increased expression of ACTC1 mRNA (PMID 25510870)
- [2,4,4'-trichlorobiphenyl co-treated with 2,5,2',5'-tetrachlorobiphenyl co-treated with 2,4,5,2',5'-pentachlorobiphenyl co-treated with 2,2',3',4,4',5-hexachlorobiphenyl co-treated with 2,4,5,2',4',5'-hexachlorobiphenyl co-treated with PCB 180] results in decreased expression of ACTR3B mRNA (PMID 25510870)
- [2,4,4'-trichlorobiphenyl co-treated with 2,5,2',5'-tetrachlorobiphenyl co-treated with 2,4,5,2',5'-pentachlorobiphenyl co-treated with 2,2',3',4,4',5-hexachlorobiphenyl co-treated with 2,4,5,2',4',5'-hexachlorobiphenyl co-treated with PCB 180] results in increased expression of ACVR2B mRNA (PMID 25510870)
- [2,4,4'-trichlorobiphenyl co-treated with 2,5,2',5'-tetrachlorobiphenyl co-treated with 2,4,5,2',5'-pentachlorobiphenyl co-treated with 2,2',3',4,4',5-hexachlorobiphenyl co-treated with 2,4,5,2',4',5'-hexachlorobiphenyl co-treated with PCB 180] results in decreased expression of ADAM12 mRNA (PMID 25510870)
- [2,4,4'-trichlorobiphenyl co-treated with 2,5,2',5'-tetrachlorobiphenyl co-treated with 2,4,5,2',5'-pentachlorobiphenyl co-treated with 2,2',3',4,4',5-hexachlorobiphenyl co-treated with 2,4,5,2',4',5'-hexachlorobiphenyl co-treated with PCB 180] results in decreased expression of ADAM22 mRNA (PMID 25510870)
- [2,4,4'-trichlorobiphenyl co-treated with 2,5,2',5'-tetrachlorobiphenyl co-treated with 2,4,5,2',5'-pentachlorobiphenyl co-treated with 2,2',3',4,4',5-hexachlorobiphenyl co-treated with 2,4,5,2',4',5'-hexachlorobiphenyl co-treated with PCB 180] results in decreased expression of ADAM25 mRNA (PMID 25510870)
- [2,4,4'-trichlorobiphenyl co-treated with 2,5,2',5'-tetrachlorobiphenyl co-treated with 2,4,5,2',5'-pentachlorobiphenyl co-treated with 2,2',3',4,4',5-hexachlorobiphenyl co-treated with 2,4,5,2',4',5'-hexachlorobiphenyl co-treated with PCB 180] results in decreased expression of ADAM32 mRNA (PMID 25510870)
- [2,4,4'-trichlorobiphenyl co-treated with 2,5,2',5'-tetrachlorobiphenyl co-treated with 2,4,5,2',5'-pentachlorobiphenyl co-treated with 2,2',3',4,4',5-hexachlorobiphenyl co-treated with 2,4,5,2',4',5'-hexachlorobiphenyl co-treated with PCB 180] results in increased expression of ADAM8 mRNA (PMID 25510870)
- [2,4,4'-trichlorobiphenyl co-treated with 2,5,2',5'-tetrachlorobiphenyl co-treated with 2,4,5,2',5'-pentachlorobiphenyl co-treated with 2,2',3',4,4',5-hexachlorobiphenyl co-treated with 2,4,5,2',4',5'-hexachlorobiphenyl co-treated with PCB 180] results in increased expression of ADAMTS7 mRNA (PMID 25510870)
- [2,4,4'-trichlorobiphenyl co-treated with 2,5,2',5'-tetrachlorobiphenyl co-treated with 2,4,5,2',5'-pentachlorobiphenyl co-treated with 2,2',3',4,4',5-hexachlorobiphenyl co-treated with 2,4,5,2',4',5'-hexachlorobiphenyl co-treated with PCB 180] results in decreased expression of ADAT2 mRNA (PMID 25510870)
- [2,4,4'-trichlorobiphenyl co-treated with 2,5,2',5'-tetrachlorobiphenyl co-treated with 2,4,5,2',5'-pentachlorobiphenyl co-treated with 2,2',3',4,4',5-hexachlorobiphenyl co-treated with 2,4,5,2',4',5'-hexachlorobiphenyl co-treated with PCB 180] results in decreased expression of ADCY10 mRNA (PMID 25510870)
- [2,4,4'-trichlorobiphenyl co-treated with 2,5,2',5'-tetrachlorobiphenyl co-treated with 2,4,5,2',5'-pentachlorobiphenyl co-treated with 2,2',3',4,4',5-hexachlorobiphenyl co-treated with 2,4,5,2',4',5'-hexachlorobiphenyl co-treated with PCB 180] results in increased expression of ADGRF5 mRNA (PMID 25510870)
- [2,4,4'-trichlorobiphenyl co-treated with 2,5,2',5'-tetrachlorobiphenyl co-treated with 2,4,5,2',5'-pentachlorobiphenyl co-treated with 2,2',3',4,4',5-hexachlorobiphenyl co-treated with 2,4,5,2',4',5'-hexachlorobiphenyl co-treated with PCB 180] results in decreased expression of ADGRG3 mRNA (PMID 25510870)
- [2,4,4'-trichlorobiphenyl co-treated with 2,5,2',5'-tetrachlorobiphenyl co-treated with 2,4,5,2',5'-pentachlorobiphenyl co-treated with 2,2',3',4,4',5-hexachlorobiphenyl co-treated with 2,4,5,2',4',5'-hexachlorobiphenyl co-treated with PCB 180] results in increased expression of ADGRL4 mRNA (PMID 25510870)
- [2,4,4'-trichlorobiphenyl co-treated with 2,5,2',5'-tetrachlorobiphenyl co-treated with 2,4,5,2',5'-pentachlorobiphenyl co-treated with 2,2',3',4,4',5-hexachlorobiphenyl co-treated with 2,4,5,2',4',5'-hexachlorobiphenyl co-treated with PCB 180] results in decreased expression of ADHFE1 mRNA (PMID 25510870)
- [2,4,4'-trichlorobiphenyl co-treated with 2,5,2',5'-tetrachlorobiphenyl co-treated with 2,4,5,2',5'-pentachlorobiphenyl co-treated with 2,2',3',4,4',5-hexachlorobiphenyl co-treated with 2,4,5,2',4',5'-hexachlorobiphenyl co-treated with PCB 180] results in increased expression of ADIPOQ mRNA (PMID 25510870)
- [2,4,4'-trichlorobiphenyl co-treated with 2,5,2',5'-tetrachlorobiphenyl co-treated with 2,4,5,2',5'-pentachlorobiphenyl co-treated with 2,2',3',4,4',5-hexachlorobiphenyl co-treated with 2,4,5,2',4',5'-hexachlorobiphenyl co-treated with PCB 180] results in decreased expression of ADM2 mRNA (PMID 25510870)
- [2,4,4'-trichlorobiphenyl co-treated with 2,5,2',5'-tetrachlorobiphenyl co-treated with 2,4,5,2',5'-pentachlorobiphenyl co-treated with 2,2',3',4,4',5-hexachlorobiphenyl co-treated with 2,4,5,2',4',5'-hexachlorobiphenyl co-treated with PCB 180] results in increased expression of AFAP1 mRNA (PMID 25510870)
- [2,4,4'-trichlorobiphenyl co-treated with 2,5,2',5'-tetrachlorobiphenyl co-treated with 2,4,5,2',5'-pentachlorobiphenyl co-treated with 2,2',3',4,4',5-hexachlorobiphenyl co-treated with 2,4,5,2',4',5'-hexachlorobiphenyl co-treated with PCB 180] results in decreased expression of AGAP2 mRNA (PMID 25510870)
- [2,4,4'-trichlorobiphenyl co-treated with 2,5,2',5'-tetrachlorobiphenyl co-treated with 2,4,5,2',5'-pentachlorobiphenyl co-treated with 2,2',3',4,4',5-hexachlorobiphenyl co-treated with 2,4,5,2',4',5'-hexachlorobiphenyl co-treated with PCB 180] results in decreased expression of AGBL2 mRNA (PMID 25510870)
- [2,4,4'-trichlorobiphenyl co-treated with 2,5,2',5'-tetrachlorobiphenyl co-treated with 2,4,5,2',5'-pentachlorobiphenyl co-treated with 2,2',3',4,4',5-hexachlorobiphenyl co-treated with 2,4,5,2',4',5'-hexachlorobiphenyl co-treated with PCB 180] results in increased expression of AGO4 mRNA (PMID 25510870)
- [2,4,4'-trichlorobiphenyl co-treated with 2,5,2',5'-tetrachlorobiphenyl co-treated with 2,4,5,2',5'-pentachlorobiphenyl co-treated with 2,2',3',4,4',5-hexachlorobiphenyl co-treated with 2,4,5,2',4',5'-hexachlorobiphenyl co-treated with PCB 180] results in increased expression of AGTR1A mRNA (PMID 25510870)
- [2,4,4'-trichlorobiphenyl co-treated with 2,5,2',5'-tetrachlorobiphenyl co-treated with 2,4,5,2',5'-pentachlorobiphenyl co-treated with 2,2',3',4,4',5-hexachlorobiphenyl co-treated with 2,4,5,2',4',5'-hexachlorobiphenyl co-treated with PCB 180] results in decreased expression of AGXT2 mRNA (PMID 25510870)
- [2,4,4'-trichlorobiphenyl co-treated with 2,5,2',5'-tetrachlorobiphenyl co-treated with 2,4,5,2',5'-pentachlorobiphenyl co-treated with 2,2',3',4,4',5-hexachlorobiphenyl co-treated with 2,4,5,2',4',5'-hexachlorobiphenyl co-treated with PCB 180] results in increased expression of AHCY mRNA (PMID 25510870)
- 2,2',3',4,4',5-hexachlorobiphenyl promotes the reaction [AHR protein results in increased expression of CYP1A2] (PMID 20961953)
- [3,4,3',4'-tetrachlorobiphenyl co-treated with 3,4,5,3',4'-pentachlorobiphenyl co-treated with 3,4,5,3',4',5'-hexachlorobiphenyl co-treated with 2,3,3',4,4'-pentachlorobiphenyl co-treated with 2,3',4,4',5-pentachlorobiphenyl co-treated with 2,2',3',4,4',5-hexachlorobiphenyl co-treated with 2,4,5,2',4',5'-hexachlorobiphenyl co-treated with PCB 180] promotes the reaction [AHR protein results in increased expression of CYP1A2 mRNA] (PMID 20961953)
- [AHR protein co-treated with CYP1A2 protein] affects the susceptibility to [3,4,3',4'-tetrachlorobiphenyl co-treated with 3,4,5,3',4'-pentachlorobiphenyl co-treated with 3,4,5,3',4',5'-hexachlorobiphenyl co-treated with 2,3,3',4,4'-pentachlorobiphenyl co-treated with 2,3',4,4',5-pentachlorobiphenyl co-treated with 2,2',3',4,4',5-hexachlorobiphenyl co-treated with 2,4,5,2',4',5'-hexachlorobiphenyl co-treated with PCB 180] (PMID 20961953)
- [2,4,4'-trichlorobiphenyl co-treated with 2,5,2',5'-tetrachlorobiphenyl co-treated with 2,4,5,2',5'-pentachlorobiphenyl co-treated with 2,2',3',4,4',5-hexachlorobiphenyl co-treated with 2,4,5,2',4',5'-hexachlorobiphenyl co-treated with PCB 180] results in decreased expression of AIPL1 mRNA (PMID 25510870)
- [2,4,4'-trichlorobiphenyl co-treated with 2,5,2',5'-tetrachlorobiphenyl co-treated with 2,4,5,2',5'-pentachlorobiphenyl co-treated with 2,2',3',4,4',5-hexachlorobiphenyl co-treated with 2,4,5,2',4',5'-hexachlorobiphenyl co-treated with PCB 180] results in decreased expression of AJAP1 mRNA (PMID 25510870)
- [2,4,4'-trichlorobiphenyl co-treated with 2,5,2',5'-tetrachlorobiphenyl co-treated with 2,4,5,2',5'-pentachlorobiphenyl co-treated with 2,2',3',4,4',5-hexachlorobiphenyl co-treated with 2,4,5,2',4',5'-hexachlorobiphenyl co-treated with PCB 180] results in decreased expression of AK1 mRNA (PMID 25510870)
- [2,4,4'-trichlorobiphenyl co-treated with 2,5,2',5'-tetrachlorobiphenyl co-treated with 2,4,5,2',5'-pentachlorobiphenyl co-treated with 2,2',3',4,4',5-hexachlorobiphenyl co-treated with 2,4,5,2',4',5'-hexachlorobiphenyl co-treated with PCB 180] results in decreased expression of AKAP10 mRNA (PMID 25510870)
- [2,4,4'-trichlorobiphenyl co-treated with 2,5,2',5'-tetrachlorobiphenyl co-treated with 2,4,5,2',5'-pentachlorobiphenyl co-treated with 2,2',3',4,4',5-hexachlorobiphenyl co-treated with 2,4,5,2',4',5'-hexachlorobiphenyl co-treated with PCB 180] results in increased expression of AKAP9 mRNA (PMID 25510870)
- [2,4,4'-trichlorobiphenyl co-treated with 2,5,2',5'-tetrachlorobiphenyl co-treated with 2,4,5,2',5'-pentachlorobiphenyl co-treated with 2,2',3',4,4',5-hexachlorobiphenyl co-treated with 2,4,5,2',4',5'-hexachlorobiphenyl co-treated with PCB 180] results in decreased expression of AKR1B7 mRNA (PMID 25510870)
- [2,4,4'-trichlorobiphenyl co-treated with 2,5,2',5'-tetrachlorobiphenyl co-treated with 2,4,5,2',5'-pentachlorobiphenyl co-treated with 2,2',3',4,4',5-hexachlorobiphenyl co-treated with 2,4,5,2',4',5'-hexachlorobiphenyl co-treated with PCB 180] results in decreased expression of AKR1C20 mRNA (PMID 25510870)
- [2,4,4'-trichlorobiphenyl co-treated with 2,5,2',5'-tetrachlorobiphenyl co-treated with 2,4,5,2',5'-pentachlorobiphenyl co-treated with 2,2',3',4,4',5-hexachlorobiphenyl co-treated with 2,4,5,2',4',5'-hexachlorobiphenyl co-treated with PCB 180] results in decreased expression of AKT3 mRNA (PMID 25510870)
- [2,4,4'-trichlorobiphenyl co-treated with 2,5,2',5'-tetrachlorobiphenyl co-treated with 2,4,5,2',5'-pentachlorobiphenyl co-treated with 2,2',3',4,4',5-hexachlorobiphenyl co-treated with 2,4,5,2',4',5'-hexachlorobiphenyl co-treated with PCB 180] results in increased expression of ALDH18A1 mRNA (PMID 25510870)
- [2,4,4'-trichlorobiphenyl co-treated with 2,5,2',5'-tetrachlorobiphenyl co-treated with 2,4,5,2',5'-pentachlorobiphenyl co-treated with 2,2',3',4,4',5-hexachlorobiphenyl co-treated with 2,4,5,2',4',5'-hexachlorobiphenyl co-treated with PCB 180] results in increased expression of ALG13 mRNA (PMID 25510870)
- [2,4,4'-trichlorobiphenyl co-treated with 2,5,2',5'-tetrachlorobiphenyl co-treated with 2,4,5,2',5'-pentachlorobiphenyl co-treated with 2,2',3',4,4',5-hexachlorobiphenyl co-treated with 2,4,5,2',4',5'-hexachlorobiphenyl co-treated with PCB 180] results in decreased expression of ALS2 mRNA (PMID 25510870)
- [2,4,4'-trichlorobiphenyl co-treated with 2,5,2',5'-tetrachlorobiphenyl co-treated with 2,4,5,2',5'-pentachlorobiphenyl co-treated with 2,2',3',4,4',5-hexachlorobiphenyl co-treated with 2,4,5,2',4',5'-hexachlorobiphenyl co-treated with PCB 180] results in decreased expression of AMER3 mRNA (PMID 25510870)
- [2,4,4'-trichlorobiphenyl co-treated with 2,5,2',5'-tetrachlorobiphenyl co-treated with 2,4,5,2',5'-pentachlorobiphenyl co-treated with 2,2',3',4,4',5-hexachlorobiphenyl co-treated with 2,4,5,2',4',5'-hexachlorobiphenyl co-treated with PCB 180] results in decreased expression of AMH mRNA (PMID 25510870)
- [2,4,4'-trichlorobiphenyl co-treated with 2,5,2',5'-tetrachlorobiphenyl co-treated with 2,4,5,2',5'-pentachlorobiphenyl co-treated with 2,2',3',4,4',5-hexachlorobiphenyl co-treated with 2,4,5,2',4',5'-hexachlorobiphenyl co-treated with PCB 180] results in decreased expression of ANGPTL3 mRNA (PMID 25510870)
- [2,4,4'-trichlorobiphenyl co-treated with 2,5,2',5'-tetrachlorobiphenyl co-treated with 2,4,5,2',5'-pentachlorobiphenyl co-treated with 2,2',3',4,4',5-hexachlorobiphenyl co-treated with 2,4,5,2',4',5'-hexachlorobiphenyl co-treated with PCB 180] results in decreased expression of ANK1 mRNA (PMID 25510870)
- [2,4,4'-trichlorobiphenyl co-treated with 2,5,2',5'-tetrachlorobiphenyl co-treated with 2,4,5,2',5'-pentachlorobiphenyl co-treated with 2,2',3',4,4',5-hexachlorobiphenyl co-treated with 2,4,5,2',4',5'-hexachlorobiphenyl co-treated with PCB 180] results in increased expression of ANKLE1 mRNA (PMID 25510870)
- [2,4,4'-trichlorobiphenyl co-treated with 2,5,2',5'-tetrachlorobiphenyl co-treated with 2,4,5,2',5'-pentachlorobiphenyl co-treated with 2,2',3',4,4',5-hexachlorobiphenyl co-treated with 2,4,5,2',4',5'-hexachlorobiphenyl co-treated with PCB 180] results in decreased expression of ANKRD12 mRNA (PMID 25510870)
- [2,4,4'-trichlorobiphenyl co-treated with 2,5,2',5'-tetrachlorobiphenyl co-treated with 2,4,5,2',5'-pentachlorobiphenyl co-treated with 2,2',3',4,4',5-hexachlorobiphenyl co-treated with 2,4,5,2',4',5'-hexachlorobiphenyl co-treated with PCB 180] results in decreased expression of ANKRD22 mRNA (PMID 25510870)
- [2,4,4'-trichlorobiphenyl co-treated with 2,5,2',5'-tetrachlorobiphenyl co-treated with 2,4,5,2',5'-pentachlorobiphenyl co-treated with 2,2',3',4,4',5-hexachlorobiphenyl co-treated with 2,4,5,2',4',5'-hexachlorobiphenyl co-treated with PCB 180] results in decreased expression of ANKRD34A mRNA (PMID 25510870)
- [2,4,4'-trichlorobiphenyl co-treated with 2,5,2',5'-tetrachlorobiphenyl co-treated with 2,4,5,2',5'-pentachlorobiphenyl co-treated with 2,2',3',4,4',5-hexachlorobiphenyl co-treated with 2,4,5,2',4',5'-hexachlorobiphenyl co-treated with PCB 180] results in decreased expression of ANKRD40 mRNA (PMID 25510870)
- [2,4,4'-trichlorobiphenyl co-treated with 2,5,2',5'-tetrachlorobiphenyl co-treated with 2,4,5,2',5'-pentachlorobiphenyl co-treated with 2,2',3',4,4',5-hexachlorobiphenyl co-treated with 2,4,5,2',4',5'-hexachlorobiphenyl co-treated with PCB 180] results in decreased expression of ANKS1B mRNA (PMID 25510870)
- [2,4,4'-trichlorobiphenyl co-treated with 2,5,2',5'-tetrachlorobiphenyl co-treated with 2,4,5,2',5'-pentachlorobiphenyl co-treated with 2,2',3',4,4',5-hexachlorobiphenyl co-treated with 2,4,5,2',4',5'-hexachlorobiphenyl co-treated with PCB 180] results in decreased expression of ANO10 mRNA (PMID 25510870)
- [2,4,4'-trichlorobiphenyl co-treated with 2,5,2',5'-tetrachlorobiphenyl co-treated with 2,4,5,2',5'-pentachlorobiphenyl co-treated with 2,2',3',4,4',5-hexachlorobiphenyl co-treated with 2,4,5,2',4',5'-hexachlorobiphenyl co-treated with PCB 180] results in decreased expression of ANO3 mRNA (PMID 25510870)
- [2,4,4'-trichlorobiphenyl co-treated with 2,5,2',5'-tetrachlorobiphenyl co-treated with 2,4,5,2',5'-pentachlorobiphenyl co-treated with 2,2',3',4,4',5-hexachlorobiphenyl co-treated with 2,4,5,2',4',5'-hexachlorobiphenyl co-treated with PCB 180] results in increased expression of ANTXR2 mRNA (PMID 25510870)
- [2,4,4'-trichlorobiphenyl co-treated with 2,5,2',5'-tetrachlorobiphenyl co-treated with 2,4,5,2',5'-pentachlorobiphenyl co-treated with 2,2',3',4,4',5-hexachlorobiphenyl co-treated with 2,4,5,2',4',5'-hexachlorobiphenyl co-treated with PCB 180] results in increased expression of AP4E1 mRNA (PMID 25510870)
- [2,4,4'-trichlorobiphenyl co-treated with 2,5,2',5'-tetrachlorobiphenyl co-treated with 2,4,5,2',5'-pentachlorobiphenyl co-treated with 2,2',3',4,4',5-hexachlorobiphenyl co-treated with 2,4,5,2',4',5'-hexachlorobiphenyl co-treated with PCB 180] results in decreased expression of APOD mRNA (PMID 25510870)
- [2,4,4'-trichlorobiphenyl co-treated with 2,5,2',5'-tetrachlorobiphenyl co-treated with 2,4,5,2',5'-pentachlorobiphenyl co-treated with 2,2',3',4,4',5-hexachlorobiphenyl co-treated with 2,4,5,2',4',5'-hexachlorobiphenyl co-treated with PCB 180] results in decreased expression of APOL8 mRNA (PMID 25510870)
- [2,4,4'-trichlorobiphenyl co-treated with 2,5,2',5'-tetrachlorobiphenyl co-treated with 2,4,5,2',5'-pentachlorobiphenyl co-treated with 2,2',3',4,4',5-hexachlorobiphenyl co-treated with 2,4,5,2',4',5'-hexachlorobiphenyl co-treated with PCB 180 co-treated with APP protein modified form] results in decreased expression of DLG4 protein (PMID 26480858)
- [2,4,4'-trichlorobiphenyl co-treated with 2,5,2',5'-tetrachlorobiphenyl co-treated with 2,4,5,2',5'-pentachlorobiphenyl co-treated with 2,2',3',4,4',5-hexachlorobiphenyl co-treated with 2,4,5,2',4',5'-hexachlorobiphenyl co-treated with PCB 180 co-treated with APP protein modified form] results in decreased expression of SYP protein (PMID 26480858)
- [2,4,4'-trichlorobiphenyl co-treated with 2,5,2',5'-tetrachlorobiphenyl co-treated with 2,4,5,2',5'-pentachlorobiphenyl co-treated with 2,2',3',4,4',5-hexachlorobiphenyl co-treated with 2,4,5,2',4',5'-hexachlorobiphenyl co-treated with PCB 180] results in decreased expression of AQP1 mRNA (PMID 25510870)
- [2,4,4'-trichlorobiphenyl co-treated with 2,5,2',5'-tetrachlorobiphenyl co-treated with 2,4,5,2',5'-pentachlorobiphenyl co-treated with 2,2',3',4,4',5-hexachlorobiphenyl co-treated with 2,4,5,2',4',5'-hexachlorobiphenyl co-treated with PCB 180] results in increased expression of ARFGAP1 mRNA (PMID 25510870)
- [2,4,4'-trichlorobiphenyl co-treated with 2,5,2',5'-tetrachlorobiphenyl co-treated with 2,4,5,2',5'-pentachlorobiphenyl co-treated with 2,2',3',4,4',5-hexachlorobiphenyl co-treated with 2,4,5,2',4',5'-hexachlorobiphenyl co-treated with PCB 180] results in increased expression of ARHGAP11A mRNA (PMID 25510870)
- [2,4,4'-trichlorobiphenyl co-treated with 2,5,2',5'-tetrachlorobiphenyl co-treated with 2,4,5,2',5'-pentachlorobiphenyl co-treated with 2,2',3',4,4',5-hexachlorobiphenyl co-treated with 2,4,5,2',4',5'-hexachlorobiphenyl co-treated with PCB 180] results in decreased expression of ARHGAP26 mRNA (PMID 25510870)
- [2,4,4'-trichlorobiphenyl co-treated with 2,5,2',5'-tetrachlorobiphenyl co-treated with 2,4,5,2',5'-pentachlorobiphenyl co-treated with 2,2',3',4,4',5-hexachlorobiphenyl co-treated with 2,4,5,2',4',5'-hexachlorobiphenyl co-treated with PCB 180] results in increased expression of ARHGEF15 mRNA (PMID 25510870)
- [2,4,4'-trichlorobiphenyl co-treated with 2,5,2',5'-tetrachlorobiphenyl co-treated with 2,4,5,2',5'-pentachlorobiphenyl co-treated with 2,2',3',4,4',5-hexachlorobiphenyl co-treated with 2,4,5,2',4',5'-hexachlorobiphenyl co-treated with PCB 180] results in decreased expression of ARHGEF33 mRNA (PMID 25510870)
- [2,4,4'-trichlorobiphenyl co-treated with 2,5,2',5'-tetrachlorobiphenyl co-treated with 2,4,5,2',5'-pentachlorobiphenyl co-treated with 2,2',3',4,4',5-hexachlorobiphenyl co-treated with 2,4,5,2',4',5'-hexachlorobiphenyl co-treated with PCB 180] results in decreased expression of ARHGEF37 mRNA (PMID 25510870)
- [2,4,4'-trichlorobiphenyl co-treated with 2,5,2',5'-tetrachlorobiphenyl co-treated with 2,4,5,2',5'-pentachlorobiphenyl co-treated with 2,2',3',4,4',5-hexachlorobiphenyl co-treated with 2,4,5,2',4',5'-hexachlorobiphenyl co-treated with PCB 180] results in decreased expression of ARHGEF38 mRNA (PMID 25510870)
- [2,4,4'-trichlorobiphenyl co-treated with 2,5,2',5'-tetrachlorobiphenyl co-treated with 2,4,5,2',5'-pentachlorobiphenyl co-treated with 2,2',3',4,4',5-hexachlorobiphenyl co-treated with 2,4,5,2',4',5'-hexachlorobiphenyl co-treated with PCB 180] results in increased expression of ARHGEF39 mRNA (PMID 25510870)
- [2,4,4'-trichlorobiphenyl co-treated with 2,5,2',5'-tetrachlorobiphenyl co-treated with 2,4,5,2',5'-pentachlorobiphenyl co-treated with 2,2',3',4,4',5-hexachlorobiphenyl co-treated with 2,4,5,2',4',5'-hexachlorobiphenyl co-treated with PCB 180] results in increased expression of ARHGEF7 mRNA (PMID 25510870)
- [2,4,4'-trichlorobiphenyl co-treated with 2,5,2',5'-tetrachlorobiphenyl co-treated with 2,4,5,2',5'-pentachlorobiphenyl co-treated with 2,2',3',4,4',5-hexachlorobiphenyl co-treated with 2,4,5,2',4',5'-hexachlorobiphenyl co-treated with PCB 180] results in increased expression of ARID1A mRNA (PMID 25510870)
- [2,4,4'-trichlorobiphenyl co-treated with 2,5,2',5'-tetrachlorobiphenyl co-treated with 2,4,5,2',5'-pentachlorobiphenyl co-treated with 2,2',3',4,4',5-hexachlorobiphenyl co-treated with 2,4,5,2',4',5'-hexachlorobiphenyl co-treated with PCB 180] results in increased expression of ARK2C mRNA (PMID 25510870)
- [2,4,4'-trichlorobiphenyl co-treated with 2,5,2',5'-tetrachlorobiphenyl co-treated with 2,4,5,2',5'-pentachlorobiphenyl co-treated with 2,2',3',4,4',5-hexachlorobiphenyl co-treated with 2,4,5,2',4',5'-hexachlorobiphenyl co-treated with PCB 180] results in decreased expression of ARL16 mRNA (PMID 25510870)
- [2,4,4'-trichlorobiphenyl co-treated with 2,5,2',5'-tetrachlorobiphenyl co-treated with 2,4,5,2',5'-pentachlorobiphenyl co-treated with 2,2',3',4,4',5-hexachlorobiphenyl co-treated with 2,4,5,2',4',5'-hexachlorobiphenyl co-treated with PCB 180] results in increased expression of ARSJ mRNA (PMID 25510870)
- [2,4,4'-trichlorobiphenyl co-treated with 2,5,2',5'-tetrachlorobiphenyl co-treated with 2,4,5,2',5'-pentachlorobiphenyl co-treated with 2,2',3',4,4',5-hexachlorobiphenyl co-treated with 2,4,5,2',4',5'-hexachlorobiphenyl co-treated with PCB 180] results in decreased expression of ART4 mRNA (PMID 25510870)
- [2,4,4'-trichlorobiphenyl co-treated with 2,5,2',5'-tetrachlorobiphenyl co-treated with 2,4,5,2',5'-pentachlorobiphenyl co-treated with 2,2',3',4,4',5-hexachlorobiphenyl co-treated with 2,4,5,2',4',5'-hexachlorobiphenyl co-treated with PCB 180] results in decreased expression of ARVCF mRNA (PMID 25510870)
- [2,4,4'-trichlorobiphenyl co-treated with 2,5,2',5'-tetrachlorobiphenyl co-treated with 2,4,5,2',5'-pentachlorobiphenyl co-treated with 2,2',3',4,4',5-hexachlorobiphenyl co-treated with 2,4,5,2',4',5'-hexachlorobiphenyl co-treated with PCB 180] results in decreased expression of ASB16 mRNA (PMID 25510870)
- [2,4,4'-trichlorobiphenyl co-treated with 2,5,2',5'-tetrachlorobiphenyl co-treated with 2,4,5,2',5'-pentachlorobiphenyl co-treated with 2,2',3',4,4',5-hexachlorobiphenyl co-treated with 2,4,5,2',4',5'-hexachlorobiphenyl co-treated with PCB 180] results in increased expression of ASF1B mRNA (PMID 25510870)
- [2,4,4'-trichlorobiphenyl co-treated with 2,5,2',5'-tetrachlorobiphenyl co-treated with 2,4,5,2',5'-pentachlorobiphenyl co-treated with 2,2',3',4,4',5-hexachlorobiphenyl co-treated with 2,4,5,2',4',5'-hexachlorobiphenyl co-treated with PCB 180] results in decreased expression of ASIC2 mRNA (PMID 25510870)
- [2,4,4'-trichlorobiphenyl co-treated with 2,5,2',5'-tetrachlorobiphenyl co-treated with 2,4,5,2',5'-pentachlorobiphenyl co-treated with 2,2',3',4,4',5-hexachlorobiphenyl co-treated with 2,4,5,2',4',5'-hexachlorobiphenyl co-treated with PCB 180] results in decreased expression of ASIC4 mRNA (PMID 25510870)
